Curated chemical-gene interactions, Comparative Toxicogenomics Database
Organism: Homo sapiens

Effects on cell and tissue processes:
- the compound results in increased apoptotic process, in Lymphocytes, Cell Line, Tumor (PMID 19198627)
- the compound affects cell cycle, in Lymphocytes, Cell Line, Tumor (PMID 19198627)

Compound: ON01370 (MeSH C523045)
